Organism: Homo sapiens
Source: CollecTRI2
Regulator class: DNA-binding transcription factor
Content: signed links from curated resources and from text mining of abstracts (ExTRI2); counts in brackets are statements of an increase or a decrease

Activated targets (13):
- ABCA1 (ATP binding cassette subfamily A member 1): ExTRI2; PMID 33538785
- AKT1 (AKT serine/threonine kinase 1): ExTRI2 (2 up, 0 down); PMID 26226221
- APOA1 (apolipoprotein A1): ExTRI2; PMID 26368306
- CCNA2 (cyclin A2): ExTRI2; PMID 38143751
- CDK2 (cyclin dependent kinase 2): ExTRI2; PMID 38143751
- HMOX1 (heme oxygenase 1): ExTRI2; PMID 30400002
- MIR27A (microRNA 27a): ExTRI2; PMID 31518965
- POLD1 (DNA polymerase delta 1, catalytic subunit): ExTRI2 (7 up, 0 down); PMID 37551728
- PPARG (peroxisome proliferator activated receptor gamma): ExTRI2 (2 up, 0 down); PMID 34031939
- PPARGC1A (PPARG coactivator 1 alpha): ExTRI2 (2 up, 0 down); PMID 29123026
- SOCS3 (suppressor of cytokine signaling 3): ExTRI2; PMID 34998931
- SPHK1 (sphingosine kinase 1): ExTRI2, SIGNOR (5 up, 0 down); PMID 24759103
- VEPH1 (ventricular zone expressed PH domain containing 1): ExTRI2 (2 up, 0 down); PMID 37997542

Repressed targets (11):
- FOXP3 (forkhead box P3): ExTRI2, IntAct; PMID 25750932, 28387568
- HK2 (hexokinase 2): ExTRI2 (0 up, 3 down); PMID 34983946, 35136226
- IREB2 (iron responsive element binding protein 2): ExTRI2 (0 up, 3 down); PMID 36600258
- ITGB1 (integrin subunit beta 1): ExTRI2 (0 up, 2 down); PMID 35570248
- LPL (lipoprotein lipase): ExTRI2 (0 up, 4 down); PMID 31518965, 34340830
- PLK1 (polo like kinase 1): ExTRI2 (1 up, 1 down); PMID 29710485, 26439168
- PLK4 (polo like kinase 4): ExTRI2; PMID 26439168
- RELA (RELA proto-oncogene, NF-kB subunit): ExTRI2; PMID 30248551
- TFRC (transferrin receptor): ExTRI2; PMID 36600258
- TGFBR2 (transforming growth factor beta receptor 2): ExTRI2, TRRUST, SIGNOR (0 up, 10 down); PMID 19088080
- WNT3A (Wnt family member 3A): ExTRI2; PMID 32913518

Targets with no sign in the literature, given a positive sign by the database's default rules (7):
- EGF (epidermal growth factor): ExTRI2; PMID 34998931
- MEST (mesoderm specific transcript): ExTRI2; PMID 31675530
- MMP9 (matrix metallopeptidase 9): ExTRI2; PMID 34998931
- TGFB1 (transforming growth factor beta 1): ExTRI2; PMID 34998931
- TRIM59 (tripartite motif containing 59): ExTRI2; PMID 29849909
- VEGFA (vascular endothelial growth factor A): ExTRI2; PMID 34998931
- ZNF800 (zinc finger protein 800): ExTRI2; PMID 28257690

Regulator: KLF14 (KLF transcription factor 14)
